Organism: Homo sapiens
Source: miRTarBase
Content: experimentally tested microRNA to target interactions; genes are those of the organism named

Weak evidence from HITS-CLIP, PMID 19536157 (1):
- SEC62 (SEC62 preprotein translocation factor)

Weak evidence from HITS-CLIP, PMID 23313552 (3):
- ZNF208 (zinc finger protein 208)
- PTPN14 (protein tyrosine phosphatase non-receptor type 14)
- PURB (purine rich element binding protein B)

Weak evidence from HITS-CLIP, PMID 23824327 (21):
- FYB1 (FYN binding protein 1)
- GTF2H3 (general transcription factor IIH subunit 3)
- PHAX (phosphorylated adaptor for RNA export)
- CISD3 (CDGSH iron sulfur domain 3)
- GABRB1 (gamma-aminobutyric acid type A receptor subunit beta1)
- SYT7 (synaptotagmin 7)
- ERGIC2 (ERGIC and golgi 2)
- IBA57 (iron-sulfur cluster assembly factor IBA57)
- ABCB11 (ATP binding cassette subfamily B member 11)
- CDH13 (cadherin 13)
- ZNF701 (zinc finger protein 701)
- BLOC1S4 (biogenesis of lysosomal organelles complex 1 subunit 4)
- KCNMB4 (potassium calcium-activated channel subfamily M regulatory beta subunit 4)
- ESD (esterase D)
- TIMM8B (translocase of inner mitochondrial membrane 8 homolog B)
- SLC2A9 (solute carrier family 2 member 9)
- RSL1D1 (ribosomal L1 domain containing 1)
- TMEM161B (transmembrane protein 161B)
- DLX3 (distal-less homeobox 3)
- TSPAN15 (tetraspanin 15)
- SLC26A7 (solute carrier family 26 member 7)

Weak evidence from HITS-CLIP, PMID 24906430 (1):
- PPP2R1B (protein phosphatase 2 scaffold subunit Abeta)

Weak evidence from HITS-CLIP, PMID 27418678 (3):
- PLCE1 (phospholipase C epsilon 1)
- NEUROD2 (neuronal differentiation 2)
- EOGT (EGF domain specific O-linked N-acetylglucosamine transferase)

Weak evidence from HITS-CLIP, PMID 28735896 (1):
CFAP20

Weak evidence from PAR-CLIP, HITS-CLIP, PMID 21572407 (3):
MYADM DBN1 DMAC2L

Weak evidence from PAR-CLIP, PMID 20371350 (20):
- SOX4 (SRY-box transcription factor 4)
- AKAP17A (A-kinase anchoring protein 17A)
- ARF6 (ARF GTPase 6)
- GDNF (glial cell derived neurotrophic factor)
- MATCAP2 (microtubule associated tyrosine carboxypeptidase 2)
- USP9Y (ubiquitin specific peptidase 9 Y-linked)
- ZNF28 (zinc finger protein 28)
- IGFBP5 (insulin like growth factor binding protein 5)
- KANSL1L (KAT8 regulatory NSL complex subunit 1 like)
- GPATCH8 (G-patch domain containing 8)
- LBR (lamin B receptor)
- CTCF (CCCTC-binding factor)
- PAWR (pro-apoptotic WT1 regulator)
- ZWINT (ZW10 interacting kinetochore protein)
- PEG10 (paternally expressed 10)
- GAL3ST3 (galactose-3-O-sulfotransferase 3)
- JKAMP (JNK1/MAPK8 associated membrane protein)
- PABPC1 (poly(A) binding protein cytoplasmic 1)
- CACNA1A (calcium voltage-gated channel subunit alpha1 A)
- SLC16A1 (solute carrier family 16 member 1)

Weak evidence from PAR-CLIP, PMID 21572407 (14):
- ANKS1A (ankyrin repeat and sterile alpha motif domain containing 1A)
- AR (androgen receptor)
- FAM229B (family with sequence similarity 229 member B)
- FEM1B (fem-1 homolog B)
- GDAP2 (ganglioside induced differentiation associated protein 2)
- HNRNPR (heterogeneous nuclear ribonucleoprotein R)
- MDM2 (MDM2 proto-oncogene)
- MED21 (mediator complex subunit 21)
- MZT1 (mitotic spindle organizing protein 1)
- OPCML (opioid binding protein/cell adhesion molecule like)
- PM20D2 (peptidase M20 domain containing 2)
- POGZ (pogo transposable element derived with ZNF domain)
- RPL7L1 (ribosomal protein L7 like 1)
- ZNF200 (zinc finger protein 200)

Weak evidence from PAR-CLIP, PMID 22012620 (11):
INIP, ILDR1, RLIM, MTPAP, CLCC1, PAK2, JAKMIP2, SGCD, PRR11, GDPD1, PDZD8

Weak evidence from PAR-CLIP, PMID 22100165 (9):
AGGF1, BRCA2, LINC00598, MOB3B, NUDT12, RBM7, SLC39A9, TPR, WNT5A

Weak evidence from PAR-CLIP, PMID 23446348 (12):
COX20, CYP20A1, DONSON, GPN2, IL1RAPL1, NELL2, PEX26, PMAIP1, POU2F2, RARB, SRPX2, TOR1AIP2

Weak evidence from PAR-CLIP, PMID 23592263 (7):
MKNK2, PNRC1, S100A11, SAP18, STX6, TCIM, TNRC6A

Weak evidence from PAR-CLIP, PMID 24398324 (4):
- CAND1 (cullin associated and neddylation dissociated 1)
- MAPK6 (mitogen-activated protein kinase 6)
- YRDC (yrdC N6-threonylcarbamoyltransferase domain containing)
- ZBTB34 (zinc finger and BTB domain containing 34)

Weak evidence from PAR-CLIP, PMID 26701625 (1):
- HSPA8 (heat shock protein family A (Hsp70) member 8)

Weak evidence from PAR-CLIP, PMID 27292025 (3):
MDC1, PARP2, PHIP

microRNA: hsa-miR-4307
